Olfr401 (MGI:MGI:3030235)
Organism: Mus musculus
Type: Gene Ontology causal activity model

Annotated activities:
- Or3a1b acts causally upstream of or within G protein-coupled receptor signaling pathway [sequence alignment: PMID 14611657]
- Or3a1b acts causally upstream of or within sensory perception of smell [sequence alignment: PMID 14611657]
- Or3a1b has olfactory receptor activity [sequence alignment: PMID 14611657]
Other statements:
- Or3a1b (located in membrane) [sequence alignment: PMID 14611657]